Synthesis of PA

Organism: Homo sapiens
Source: Reactome R-HSA-1483166; GO: phosphatidic acid biosynthetic process (GO:0006654)

Part of: Glycerophospholipid biosynthesis

In the de novo synthesis of phosphatidic acid (PA), lysophosphatidic acid (LPA) is initially formed by the esterification of sn-1 by glycerol 3-phosphate acyltransferase (GPAT) from glycerol 3-phosphate (G3P). Next, LPA is converted to PA by a LPA acyltransferase (AGPAT, also known as LPAAT). In addition to this, PA is also formed when phosphatidylcholine (PC) is hydrolyzed by phospholipases D1 and D2 (PLD1 and 2). PA is involved in acyl chain remodeling via cleavage by phospholipases followed by reacylation by acyltransferases (Ghomashchi et al. 2010, Singer et al. 2002, Prasad et al. 2011, Shindou & Shimizu 2009, Cao et al. 2006).
Evidence (PubMed): 12359733, 20705608, 17170135, 21173190, 18718904

Steps, following the curated links (steps without a link are placed after those that make their inputs):

1. Gly-3-P+FAD->DHAP+FADH2 (catalyzed by mitochondrial Gly-Phos dehydrogenase)
FAD-linked mitochondrial glycerol 3-phosphate dehydrogenase (GPD2, alias: mGPDH) and its NAD-linked cytosolic isoform (GPD1, alias:cGPDH) constitute glycerol phosphate shuttle. GPD2 catalyzes the unidirectional conversion of glycerol-3-phosphate (G-3-P) to dihydroxyacetone phosphate (DHAP) with concomitant reduction of the enzyme-bound FAD. Impaired activity of GPD2 has been suggested to be one of the primary causes of insulin secretory defects in beta-cells and thus it is a candidate gene for type 2 diabetes.
Equation: G3P + FAD -> DHAP + FADH2
Takes place in: mitochondrial matrix
Catalyst: GPD2 [mitochondrial inner membrane], glycerol-3-phosphate dehydrogenase (quinone) activity (EC 1.1.5.3)
Where:
  G3P = sn-glycerol 3-phosphate(2-)
  DHAP = glycerone phosphate(2-)
Evidence (PubMed): 8687421, 8163052, 7821823

2. DHAP is converted to G3P by GPD1/GPD1L
Dihydroxyacetone phosphate (DHAP) is converted to glycerol-3-phosphate (G3P) by glycerol-3-phosphate dehydrogenase (GPD1) or by glycerol-3-phosphate dehydrogenase-like (GPD1L) enzymes (Ou et al. 2006, Valdivia et al. 2009). The active forms of both enzymes are homodimers. This reaction may be found in white adipose tissues where glycerol-3-kinase activity is not observed in sufficient levels. GPD1/GPD1L reduces dihydroxyacetone phosphate with NADH donating electrons to this reduction.
Equation: DHAP + NADH + H+ -> G3P + NAD
Takes place in: cytosol
Catalyst: GPD1/GPD1L homodimer, glycerol-3-phosphate dehydrogenase [NAD(P)+] activity (EC 1.1.1.94)
Where:
  GPD1/GPD1L homodimer = any of GPD1 dimer, GPD1L dimer
  GPD1 dimer = complex of 2 GPD1
  GPD1L dimer = complex of 2 GPD1L
Evidence (PubMed): 16460752, 19666841
Leads to: step 4, step 3
Leads on, in another pathway, to: Conversion of glycerol-3-phosphate to lysophosphatidic acid (in Triglyceride biosynthesis)

3. G3P is acylated to 1-acyl LPA by AGPAT6
Glycerol-3-phosphate (G3P) is acylated to 1-acyl lysophosphatidic acid (LPA) by the enzymes glycerol-3-phosphate acyltransferase 4 (AGPAT6) at the endoplasmic reticulum (ER) membrane (Cao et al., 2006; Chen et al., 2008).
Equation: G3P + acyl-CoA -> 1-acyl LPA + CoA-SH
Takes place in: cytosol
Catalyst: GPAT4 [endoplasmic reticulum membrane], glycerol-3-phosphate O-acyltransferase activity (EC 2.3.1.15)
Where:
  1-acyl LPA = 1-acyl-sn-glycerol 3-phosphate
  CoA-SH = coenzyme A(4-)
Evidence (PubMed): 18238778, 17170135, 18718904
Follows, from another pathway: Conversion of Glycerol to Glycerol-3-phosphate (in Triglyceride biosynthesis); GPETA is hydrolyzed to ETA and G3P by GPCPD1 (in Hydrolysis of LPE); GPCho is hydrolyzed to Cho and G3P by GPCPD1 (in Hydrolysis of LPC)
Leads to: step 10

4. G3P is acylated to 1-acyl LPA by GPAM/GPAT2 (OM)
Glycerol-3-phosphate (G3P) is acylated to 1-acyl lysophosphatidic acid (LPA) by the enzymes glycerol-3-phosphate acyltransferase 1 (GPAT, also known as GPAM) and glycerol-3-phosphate acyltransferase 2 (GPAT2), at the outer mitochondrial (OM) membrane (Shindou & Shimizu 2009, Chen et al. 2008, Takeuchi & Reue 2009).
Equation: G3P [cytosol] + acyl-CoA [cytosol] -> CoA-SH [cytosol] + 1-acyl LPA [mitochondrial outer membrane]
Catalyst: GPAM/GPAT2 [mitochondrial outer membrane], glycerol-3-phosphate O-acyltransferase activity (EC 2.3.1.15)
Where:
  GPAM/GPAT2 = any of GPAM(1-828), GPAT2
Evidence (PubMed): 18238778, 19336658, 18718904
Follows, from another pathway: Conversion of Glycerol to Glycerol-3-phosphate (in Triglyceride biosynthesis); GPETA is hydrolyzed to ETA and G3P by GPCPD1 (in Hydrolysis of LPE); GPCho is hydrolyzed to Cho and G3P by GPCPD1 (in Hydrolysis of LPC)
Leads to: step 5

5. 1-acyl LPA is acylated to PA by AGPAT5 (OM)
At the outer mitochondrial (OM) membrane, 1-acyl lysophosphatidic acid (LPA) is acylated to phosphatidic acid (PA) by the enzyme 1-acyl-sn-glycerol-3-phosphate acyltransferases epsilon (AGPAT5) (Prasad et al. 2011).
Equation: 1-acyl LPA [mitochondrial outer membrane] + acyl-CoA [cytosol] -> CoA-SH [cytosol] + PA [mitochondrial outer membrane]
Catalyst: AGPAT5 [mitochondrial outer membrane], 1-acylglycerol-3-phosphate O-acyltransferase activity (EC 2.3.1.51)
Where:
  PA = phosphatidate(2-)
Evidence (PubMed): 21173190
Leads to: step 6
Leads on, in another pathway, to: PA translocates from the outer to the inner mitochondrial membrane (in Synthesis of PG); TRIAP1:PRELID1, PRELID3A transports PA from the outer to the inner mitochondrial membrane (in TP53 Regulates Transcription of Genes Involved in Cytochrome C Release)

6. PA is hydrolyzed to 1-acyl LPA by PLA2[1] (OM)
At the outer mitochondrial (OM) membrane, phosphatidic acid (PA) is hydrolyzed, and has one of its acyl chains cleaved off, by phospholipase A2 alpha/beta/delta/zeta (PLA2G4A/B/D/F) to form 1-acyl lysophosphatidic acid (LPA) (Ghomashchi et al. 2010).
Equation: PA [mitochondrial outer membrane] + H2O [cytosol] -> 1-acyl LPA [mitochondrial outer membrane] + LCFA(-) [mitochondrial outer membrane]
Catalyst: PLA2(1) [cytosol], A2-type glycerophospholipase activity (EC 3.1.1.4)
Where:
  LCFA(-) = long-chain fatty acid anion
  PLA2(1) = any of PLA2G4A:Ca2+, PLA2G4B, PLA2G4D, PLA2G2F
  PLA2G4A:Ca2+ = complex of 2 Ca2+, PLA2G4A
Evidence (PubMed): 20705608
Leads to: step 5

7. DHAP is converted to 1-acyl GO3P by GNPAT
Dihydroxyacetone phosphate (DHAP) is converted to 1-acyl glycerone 3-phosphate (GO3P) by the enzyme dihydroxyacetone phosphate acyltransferase (GNPAT) (de Vet et al. 1999, Ofman et al. 1994). This reaction step links Glycerolipid metabolism to Ether lipid metabolism.
Equation: DHAP + acyl-CoA -> GO3P + CoA-SH
Takes place in: cytosol
Catalyst: GNPAT [peroxisomal membrane], glycerone-phosphate O-acyltransferase activity (EC 2.3.1.42)
Where:
  GO3P = 1-alkylglycerone 3-phosphate(2-)
Evidence (PubMed): 10553003, 8186247

8. PC is hydrolyzed to PA and choline by PLD1/2
Phosphatidylcholine (PC) is hydrolyzed to phosphatidic acid (PA) and choline (Cho) by the enzymes phospholipase D1/2 (PLD1/2), at the endoplasmic reticulum (ER) membrane (Lopez et al. 1998, Hammond et al. 1995).
Equation: PC [endoplasmic reticulum membrane] + H2O [cytosol] -> PA [endoplasmic reticulum membrane] + Cho [cytosol]
Catalyst: PLD1/2 [endoplasmic reticulum membrane], D-type glycerophospholipase activity (EC 3.1.4.4)
Where:
  PC = 1,2-diacyl-sn-glycero-3-phosphocholine
  Cho = choline
  PLD1/2 = any of PLD1, PLD2
Evidence (PubMed): 8530346, 9582313
Follows, from another pathway: CDP-Cho and DAG are converted to PC by CEPT1 at the ER membrane (in Synthesis of PC); PC is exchanged with PI by PITPNB (in PI and PC transport between ER and Golgi membranes); 1-acyl LPC is acylated to PC by LPCAT (in Acyl chain remodelling of PC); 2-acyl LPC is acylated to PC by LPCAT (in Acyl chain remodelling of PC)
Leads to: step 11, step 9
Leads on, in another pathway, to: Synthesis of o-acetylcholine (in Acetylcholine Neurotransmitter Release Cycle); PA is converted to CDP-DAG by CDS1 (in Synthesis of PI); PA is dephosphorylated to DAG by LPIN (in Synthesis of PE); Cho is phosphorylated to PCho by CHK dimer (in Synthesis of PC)

9. PA is hydrolysed to 1-acyl LPA by PLA2G2A
At the endoplasmic reticulum (ER) membrane, phosphatidic acid (PA) is hydrolyzed, and has one of its acyl chains cleaved off, by membrane-associated phospholipase A2 gamma 2A (PLA2G2A), to form 1-acyl lysophosphatidic acid (LPA) (Singer et al. 2002).
Equation: PA [endoplasmic reticulum membrane] + H2O [cytosol] -> 1-acyl LPA [cytosol] + LCFA(-) [endoplasmic reticulum membrane]
Catalyst: PLA2G2A:Ca2+ [endoplasmic reticulum membrane], A2-type glycerophospholipase activity (EC 3.1.1.4)
Where:
  PLA2G2A:Ca2+ = complex of PLA2G2A, Ca2+
Evidence (PubMed): 12359733
Leads to: step 10

10. 1-acyl LPA is acylated to PA by AGPAT (LPAAT)
At the endoplasmic reticulum (ER) membrane, 1-acyl-lysophosphatidic acid (LPA) is acylated to phosphatidic acid (PA) by the enzymes 1-acyl-sn-glycerol-3-phosphate acyltransferases (AGPAT1 through 11), and lysophosphatidylcholine acyltransferase (LPCAT1) (Aguado and Campbell 1998).
See recent review by Agarwal (2012, in press).
AGPAT1, 2, 3 and LPCAT1 have been characterized biochemically (AGPAT1, 2: Yamashita et al. 2007, West et al. 1997, Aguado and Campbell 1998, Gale et al. 2006; AGPAT3: Agarwal et al. 2006; LPCAT1: Nakanishi et al. 2006, Chen et al. 2006). Two additional proteins, AGPAT4 and AGPAT5, are inferred to have such activity based on studies of homologous mouse enzymes (Lu et al. 2005). These enzymes differ in their tissue specific patterns of expression in the body and in their preferences for specific acyl CoA molecules (Shindou and Shimizu 2009; Takeuchi and Reue 2009).
Equation: 1-acyl LPA [cytosol] + acyl-CoA [cytosol] -> PA [endoplasmic reticulum membrane] + CoA-SH [cytosol]
Catalyst: AGPAT [endoplasmic reticulum membrane], 1-acylglycerol-3-phosphate O-acyltransferase activity (EC 2.3.1.51)
Where:
  AGPAT = any of AGPAT1, AGPAT2, AGPAT3, AGPAT4, AGPAT5, GPAT4, LPCAT4, LCLAT1, GPAT3, LPCAT1
Evidence (PubMed): 16620771, 9461603, 16864775, 16704971, 19336658, 18718904, 15367102, 17707131, 16495223, 22777291, 9212163
Follows, from another pathway: Conversion of glycerol-3-phosphate to lysophosphatidic acid (in Triglyceride biosynthesis); DHRS7B reduces GO3P to HXDG3P (in Plasmalogen biosynthesis); Transcriptional activation of AGPAT1 by ChREBP:MLX (in ChREBP activates metabolic gene expression)
Leads to: step 11, step 9
Leads on, in another pathway, to: PA is converted to CDP-DAG by CDS1 (in Synthesis of PI); Conversion of Phosphatidic Acid to Diacylglycerol (in Triglyceride biosynthesis); PA is dephosphorylated to DAG by LPIN (in Synthesis of PE)

11. PA is hydrolysed to 1-acyl LPA by PLA2[1]
At the endoplasmic reticulum (ER) membrane, phosphatidic acid (PA) is hydrolyzed, and has one of its acyl chains cleaved off, by phospholipase A2 alpha/beta/delta/zeta (PLA2G4A/B/D/F) to form 1-acyl lysophosphatidic acid (LPA) (Ghomashchi et al. 2010).
Equation: PA [endoplasmic reticulum membrane] + H2O [cytosol] -> 1-acyl LPA [cytosol] + LCFA(-) [endoplasmic reticulum membrane]
Catalyst: PLA2(1) [cytosol], A2-type glycerophospholipase activity (EC 3.1.1.4)
Evidence (PubMed): 20705608
Leads to: step 10

12. PLD6 dimer hydrolyses cardiolipin to PA and PG
Mitochondrial cardiolipin hydrolase (PLD6 aka MitoPLD) is located on the outer mitochondrial membrane and promotes trans-mitochondrial membrane adherence (mitochondrial fusion) in a Mfn-dependent manner by hydrolysing cardiolipin to generate the acidic fusogenic lipid phosphatidic acid (PA) and phosphatidylglycerol (PG) (Choi et al. 2006). Although cardiolipin is primarily an inner mitochondrial membrane-located protein, the outer mitochondrial membrane also contains around 10-20% cardiolipin and cardiolipin has been shown to translocate in a regulatable manner between the compartments (Liu et al. 2003). Mitoguardin 1 and 2 (MIGA1 and MIGA2) are regulators of mitochondrial membrane fusion. They form homo- or hetero-dimers at the mitochondrial outer membrane where they interact with PLD6 to stabilise it and/or facilitate PLD6 dimer formation (Zhang et al. 2016).
Equation: H2O [mitochondrial intermembrane space] + CL [mitochondrial outer membrane] -> PG [mitochondrial outer membrane] + PA [mitochondrial outer membrane]
Catalyst: PLD6 dimer [mitochondrial outer membrane], cardiolipin phospholipase D activity
Activated by: MIGA complexes [mitochondrial outer membrane]
Where:
  CL = cardiolipin
  PG = 1,2-diacyl-sn-glycero-3-phospho-(1'-sn-glycerol)(1-)
  PLD6 dimer = complex of 2 PLD6
  MIGA complexes = any of MIGA1 dimer, MIGA1:MIGA2, MIGA2 dimer
  MIGA1 dimer = complex of 2 MIGA1
  MIGA1:MIGA2 = complex of MIGA1, MIGA2
  MIGA2 dimer = complex of 2 MIGA2
Evidence (PubMed): 26711011, 17028579, 14573790
Leads on, in another pathway, to: PA translocates from the outer to the inner mitochondrial membrane (in Synthesis of PG)

13. PA is hydrolyzed to 1-acyl LPA by PLA2[15]
At the plasma membrane, phosphatidic acid (PA) is hydrolyzed, removing one of its acyl groups, to 1-acyl lysophosphatidic acid (LPA) by secretory phospholipase A2 proteins (Singer et al. 2002, Ishizaki et al. 1999). These include: Group IB (PLA2G1B) (Grataroli et al. 1982); Group IIA (PLA2G2A) (Seilhamer et al. 1989); Group IID (PLA2G2D) (Ishizaki et al. 1999); Group IIE (PLA2G2E) (Suzuki et al. 2000); Group IIF (PLA2G2F) (Valentin et al. 2000); Calcium-dependent Group V (PLA2G5) (Chen et al. 1994); Group X (PLA2G10) (Cupillard et al. 1997, Pan et al. 2002); and Group XIIA (PLA2G12A) (Gelb et al. 2000, Murakami et al. 2003).
Equation: H2O [extracellular region] + PA [plasma membrane] -> 1-acyl LPA [plasma membrane] + LCFA(-) [plasma membrane]
Catalyst: PLA2(15) [extracellular region], A2-type glycerophospholipase activity (EC 3.1.1.4)
Negative regulators: PLA2R1(21-?) [extracellular region]
Where:
  PLA2(15) = any of PLA2G1B:Ca2+, PLA2G2A:Ca2+, PLA2G2D:Ca2+, PLA2G2E:Ca2+, PLA2G2F:Ca2+, PLA2G5:Ca2+, PLA2G10:Ca2+, PLA2G12A:Ca2+
  PLA2G1B:Ca2+ = complex of Ca2+, PLA2G1B
  PLA2G2D:Ca2+ = complex of Ca2+, PLA2G2D
  PLA2G2E:Ca2+ = complex of Ca2+, PLA2G2E
  PLA2G2F:Ca2+ = complex of Ca2+, PLA2G2F
  PLA2G5:Ca2+ = complex of Ca2+, PLA2G5
  PLA2G10:Ca2+ = complex of Ca2+, PLA2G10
  PLA2G12A:Ca2+ = complex of Ca2+, PLA2G12A
Evidence (PubMed): 9188469, 12359733, 2925608, 11112443, 12522102, 11830583, 8300559, 11031251, 10455175, 7060561, 10681567, 12161451

14. DDHD1,2 hydrolyse PA
Glycerophospholipids are important structural and functional components of biological membranes, of serum lipoproteins and pulmonary surfactant and act as precursors of lipid mediators such as platelet-activating factor and eicosanoids. Phosphatidic acid (PA) is a common glycerophospholipid and its hydrolysis can mediate its functions described above. Phospholipases DDHD1 and 2 can mediate the hydrolysis of PA (Inoue et al. 2012, Nakajima et al. 2002). Defects in DDHD1 or DDHD2 can cause autosomal recessive spastic paraplegias 28 or 54 respectively (SPG28, MIM:609340; SPG54, MIM:615033). These are forms of neurodegenerative spastic paraplegia, characterised by slow, gradual, progressive weakness and spasticity of the lower limbs (Tesson et al. 2012, Schuurs-Hoeijmakers et al. 2012).
Equation: H2O [cytosol] + PA [plasma membrane] -> 1-acyl LPA [plasma membrane] + LCFA(-) [plasma membrane]
Catalyst: DDHD1,2 [cytosol], glycerophospholipase activity (EC 3.1.1)
Where:
  DDHD1,2 = complex of DDHD1, DDHD2
Evidence (PubMed): 23176821, 11788596, 22922100, 23176823

15. LIPH, I hydrolyse PA to 2-acyl LPA
Lipase members H and I (LIPH, I) specifically hydrolyse phosphatidic acid (PA) to the potent bioactive lipid mediator 2-acyl lysophosphatidic acid (2-acyl LPA) (Hiramatsu et al. 2003, Sonoda et al. 2002). LIPH is expressed in most tissues at low levels whereas LIPI is mainly expressed in the testis.
Equation: H2O [extracellular region] + PA [plasma membrane] -> 2-acyl LPA [plasma membrane] + LCFA(-) [plasma membrane]
Catalyst: LIPH, I [plasma membrane], glycerophospholipase activity (EC 3.1.1)
Where:
  2-acyl LPA = 2-acyl-sn-glycero-3-phosphate
  LIPH, I = any of LIPH, LIPI
Evidence (PubMed): 12063250, 12963729

16. ALPI dimer hydrolyses phosphate monoesters
Alkaline phosphatases (ALPs) are ubiquitous membrane-bound glycoproteins that catalyse the hydrolysis of phosphate monoesters in alkaline conditions (Sharma et al. 2014). To date, little is known about the physiological function of ALPs in most tissues. In humans, four isozymes exist, named from their tissue localisations. One isozyme, intestinal-type alkaline phosphatase (ALPI, IAP), possesses alkaline phosphatase activity but has no specific physiological substrate defiend for it yet. It may be involved in the hydrolysis of pro-drugs in the intestine (Lowe et al. 1990).
Equation: H2O + phosphate monoester -> Alcohol + Pi
Takes place in: extracellular region
Catalyst: ALPI:2Ca2+:Mg2+ dimer [plasma membrane], alkaline phosphatase activity (EC 3.1.3.1)
Where:
  ALPI:2Ca2+:Mg2+ dimer = complex of 2 ALPI, Ca2+, 2 Zn2+
Evidence (PubMed): 3458202, 24966474

17. ACP6 hydrolyses MYS-LPA
Lysophosphatidic acid (LPA) is a bioactive phospholipid. It consists of a single fatty acyl chain, a glycerol backbone and a free phosphate group. The acyl chain can be of varying length and degree of saturation hence many forms of LPA can exist. LPA is an important extracellular signalling molecule and an intermediate lipid in phospholipid metabolism inside the cell, playing an important role in modulating the structure and fluidity of lipid rafts. Degradation of LPA is important for termination of signalling and for the finetuning of lipid raft structure. Degradation of LPA can occur via either acylation or hydrolysis. Lysophosphatidic acid phosphatase type 6 (ACP6) can hydrolyse LPA of varying lengths. It is a monomeric enzyme located in mitochondria where it preferentially hydrolyses myristoyl LPA (C14:0) and other LPAs such as monounsaturated oleate (C18:1) or palmitate (C16:0) (latter two not shown here) (Hiroyama & Takenawa 1999, Li et al. 2013).
Equation: H2O + MYS-LPA -> Pi + 1-MMG
Takes place in: mitochondrial matrix
Catalyst: ACP6, lysophosphatidic acid phosphatase activity (EC 3.1.3.106)
Where:
  MYS-LPA = 1-myristoyl-sn-glycerol 3-phosphate
  1-MMG = 1-monomyristoylglycerol
Evidence (PubMed): 10506173, 23807634

Members (39): ACP6, AGPAT1, AGPAT2, AGPAT3, AGPAT4, AGPAT5, ALPI, DDHD1, DDHD2, GNPAT, GPAM, GPAT2, GPAT3, GPAT4, GPD1, GPD1L, GPD2, LCLAT1, LIPH, LIPI, LPCAT1, LPCAT4, MIGA1, MIGA2, PLA2G10, PLA2G12A, PLA2G1B, PLA2G2A, PLA2G2D, PLA2G2E, PLA2G2F, PLA2G4A, PLA2G4B, PLA2G4D, PLA2G5, PLA2R1, PLD1, PLD2, PLD6